Tryptophan synthase beta chain (gene TRPB, UniProt B4RCL0, HMDBP13090)

Organism: Phenylobacterium zucineum HLK1
EC: 4.2.1.20
Specific function: The beta subunit is responsible for the synthesis of L-tryptophan from indole and L-serine.
Domains: PALP (PF00291)

Pathways
Biosynthesis of amino acids (map01230); Biosynthesis of secondary metabolites (map01110); Glycine, serine and threonine metabolism (map00260); L-tryptophan biosynthesis; Phenylalanine, tyrosine and tryptophan biosynthesis (map00400)

Gene Ontology
Molecular function: tryptophan synthase activity

References
PMID 18700039